MNXR194992: acridone synthase

Reaction: heptanoyl-CoA (MNXM1104615) + 3 malonyl-CoA (MNXM1106093) = Unknown (MNXM1104963) + 3 CO2 (MNXM13) + 4 CoA (MNXM727276)
Not balanced or not checked.
EC numbers: 2.3.1.159 (acridone synthase); 2.3.1.74 (chalcone synthase)

The same reaction in each source database:
- SABIO-RK 15568: 3 Malonyl-CoA + Heptanoyl-CoA = Unknown + 4 Coenzyme A + 3 CO2
